Pathway figure: Metabolic signatures of T2D; interconnected metabolic, inflammatory, and cellular pathways driving T2D pathophysiology
Paper: From omics to AI—mapping the pathogenic pathways in type 2 diabetes. Siobhán O'Sullivan, et al. FEBS Lett. 2025 Jul 17;599(22). PMC12643064, F1
Automatic matches of the figure's words to Homo sapiens gene names (unchecked): TNF, IFNG, DEPTOR

Caption: Metabolic signatures of T2D; interconnected metabolic, inflammatory, and cellular pathways driving T2D pathophysiology. Overnutrition, driven by excess intake of fatty acids, amino acids, and glucose, triggers hyperglycemia and insulin resistance, contributing to β‐cell dysfunction. Pancreatic β‐cell stress presents as excessive insulin secretion, dysregulated potassium signaling, and increased calcium uptake, amplifying metabolic disturbances. Mitochondrial oxidative stress plays a central role, with increased ATP production to meet metabolic demands leading to electron leakage in the ETC. This results in the generation of ROS, which drive protein misfolding, calcium leakage, and further oxidative damage, exacerbating β‐cell dysfunction. Activation of the MAPK pathway promotes the expression of NF‐κB and pro‐inflammatory cytokines, transcription factors e.g., c‐Jun, macrophage recruitment, and immune cell infiltration in pancreatic islets and adipose tissue. Inflammatory M1 macrophages accumulate, producing cytokines (e.g., TNF‐α, IL‐6, IFNγ, and IL‐1β), reinforcing systemic inflammation. Adipocyte hypertrophy and immune cell infiltration promote further cytokine production, resulting in inflammasome activation and worsening IR. Gut dysbiosis, characterized by reduced populations of butyrate and short‐chain fatty acid SCFA producers, increases gut permeability and endotoxin leakage into the bloodstream, further driving inflammation. Beneficial microbial populations, including Lactobacillus casei, Lactobacillus rhamnosus, Bifidobacterium, and Akkermansia muciniphila, are diminished, contributing to metabolic dysfunction through downregulation of PPARγ. The mTORC1 pathway, activated by nutrient overload, enhances glycolysis and the HMP shunt while suppressing AMPK signaling. This promotes immune cell recruitment and the release of pro‐inflammatory cytokines, perpetuating metabolic and cellular stress. Created in BioRender
